MNXR199776: reaction in the MetaNetX namespace

Reaction: S-adenosyl-L-homocysteine (MNXM1102167) + CO2 (MNXM13) + apratoxin intermediate-[AprI PKS] (MNXM1562721) + a holo-[non-ribosomal peptide synthase AprH] (MNXM1563182) + NADP(+) (MNXM5) + CoA (MNXM727276) + H2O (WATER) = malonyl-CoA (MNXM1106093) + S-adenosyl-L-methionine (MNXM1363767) + a holo ACP domain within [AprI PKS] (MNXM1562715) + aparatoxin intermediate-[non-ribosomal peptide synthase AprH] (MNXM1562720) + H(+) (MNXM1) + NADPH (MNXM738702)
Mass and charge balanced.
Compounds:
- S-adenosyl-L-homocysteine (MNXM1102167; chebi:57856), C14H20N6O5S, charge 0, SMILES NC1=NC=NC2=C1N=CN2[C@@H]1O[C@H](CSCC[C@H]([NH3+])C(=O)[O-])[C@@H](O)[C@H]1O
- CO2 (MNXM13; chebi:16526), CO2, charge 0, SMILES O=C=O
- apratoxin intermediate-[AprI PKS] (MNXM1562721; metacycM:Apratoxin-Intermediate-AprI), C33H56N4O11PS2*2, charge -1, SMILES [*]N[C@@H](COP(=O)([O-])OCC(C)(C)[C@@H](O)C(=O)NCCC(=O)NCCSC(=O)/C(C)=C/C1CSC([C@@H](C)[C@@H](O)C[C@H](C)C[C@H](O)C(C)(C)C)=N1)C([*])=O
- a holo-[non-ribosomal peptide synthase AprH] (MNXM1563182; metacycM:holo-Cysteinyl-PCP-AprH), C14H25N3O8PS*2, charge -1, SMILES [*]N[C@@H](COP(=O)([O-])OCC(C)(C)[C@@H](O)C(=O)NCCC(=O)NCCS)C([*])=O
- NADP(+) (MNXM5; chebi:58349), C21H25N7O17P3, charge -3, SMILES NC(=O)C1=CC=C[N+]([C@@H]2O[C@H](COP(=O)([O-])OP(=O)([O-])OC[C@H]3O[C@@H](N4C=NC5=C4N=CN=C5N)[C@H](OP(=O)([O-])[O-])[C@@H]3O)[C@@H](O)[C@H]2O)=C1
- CoA (MNXM727276; chebi:57287), C21H32N7O16P3S, charge -4, SMILES CC(C)(COP(=O)([O-])OP(=O)([O-])OC[C@H]1O[C@@H](N2C=NC3=C2N=CN=C3N)[C@H](O)[C@@H]1OP(=O)([O-])[O-])[C@@H](O)C(=O)NCCC(=O)NCCS
- H2O (WATER; mnx:WATER), H2O, charge 0, SMILES [H]O[H]
- malonyl-CoA (MNXM1106093; chebi:57384), C24H33N7O19P3S, charge -5, SMILES CC(C)(COP(=O)([O-])OP(=O)([O-])OC[C@H]1O[C@@H](N2C=NC3=C2N=CN=C3N)[C@H](O)[C@@H]1OP(=O)([O-])[O-])[C@@H](O)C(=O)NCCC(=O)NCCSC(=O)CC(=O)[O-]
- S-adenosyl-L-methionine (MNXM1363767; chebi:59789), C15H23N6O5S, charge 1, SMILES C[S+](CC[C@H]([NH3+])C(=O)[O-])C[C@H]1O[C@@H](N2C=NC3=C2N=CN=C3N)[C@H](O)[C@@H]1O
- a holo ACP domain within [AprI PKS] (MNXM1562715; metacycM:AprI-ACP-Domain), C14H25N3O8PS*2, charge -1, SMILES [*]N[C@@H](COP(=O)([O-])OCC(C)(C)[C@@H](O)C(=O)NCCC(=O)NCCS)C([*])=O
- aparatoxin intermediate-[non-ribosomal peptide synthase AprH] (MNXM1562720; metacycM:Apratoxin-Intermediate-AprH), C30H52N4O11PS2*2, charge -1, SMILES [*]N[C@@H](COP(=O)([O-])OCC(C)(C)[C@@H](O)C(=O)NCCC(=O)NCCSC(=O)C1CSC([C@@H](C)[C@@H](O)C[C@H](C)C[C@H](O)C(C)(C)C)=N1)C([*])=O
- H(+) (MNXM1; mnx:PROTON), H, charge 1, SMILES [H+]
- NADPH (MNXM738702; chebi:57783), C21H26N7O17P3, charge -4, SMILES NC(=O)C1=CN([C@@H]2O[C@H](COP(=O)([O-])OP(=O)([O-])OC[C@H]3O[C@@H](N4C=NC5=C4N=CN=C5N)[C@H](OP(=O)([O-])[O-])[C@@H]3O)[C@@H](O)[C@H]2O)C=CC1

The same reaction in each source database:
- MetaCyc RXN-23085: aparatoxin intermediate-[non-ribosomal peptide synthase AprH] + malonyl-CoA + a holo ACP domain within [AprI PKS] + S-adenosyl-L-methionine + NADPH + H+ => apratoxin intermediate-[AprI PKS] + a holo-[non-ribosomal peptide synthase AprH] + S-adenosyl-L-homocysteine + NADP+ + coenzyme A + CO2 + H2O
